Organism: Homo sapiens
Source: PanglaoDB, cell type

Members (135):
ABHD16A, ABHD3, ACBD7, ACSL6, ACSM4, AK1, ANO2, ARL6, ATF5, B9D1, BORCS7, CACNB3, CALB2, CARNS1, CARTPT, CASP6, CBX4, CCDC184, CCDC28B, CERS5, CFAP126, CIBAR2, CKMT1A, CLDN9, CLGN, CLSTN2, CMIP, CNGA2, CNGA4, CNPPD1, CNTN4, CTXN3, CWC22, CYB561, DNAJB14, DUSP14, DUSP8, EBF2, EBF3, EFCAB10, EFNA3, EFNA5, ELMOD3, EML2, ENDOD1, FAIM, FAM131C, FAM81A, FETUB, FGF12
FLRT1, FSTL5, GADL1, GFY, GNAL, GNG13, GOLGA7B, GRAMD1C, H2BC21, HOMER2, IFT43, IFT74, IMPDH1, JAKMIP1, KCNA5, KCNC4, KIF9, KIFBP, KLHL5, LINGO1, LMAN2L, LRRC45, LRRIQ1, MACROD1, MANEA, MAPK15, MAPK8IP2, MAPKAP1, MEIG1, MLF1, MYCBP, NAT14, NGRN, NQO1, NRG1, NXNL2, OMP, ORMDL3, OSCP1, PACRG, PCOLCE2, PDE1C, PDE4A, PKIB, PPP1R14C, Q3UZZ6, Q5DU00, RAB3B, RARG, RD3
RETREG1, RIC8B, RIIAD1, RNF121, RNF128, RNF220, RSPH1, RTP1, RTP2, S100A5, SCN4B, SCN9A, SGPL1, SH3GLB2, SIAH2, SLC16A11, SPA17, SPEF2, SPOCK1, STOM, STOML3, TESC, THEM6, TMEM107, TOLLIP, TRAF3IP1, TRIM66, TSTD1, TTC21A, TTC5, TTC9, TTLL3, V9GXK1, WDFY1, WDR54

Category: Olfactory epithelial cells